MNXR130161: pyruvate decarboxylase

Reaction: CO2 (MNXM13) + pentanal (MNXM730613) = H(+) (MNXM1) + 2-oxohexanoate (MNXM3161)
Mass and charge balanced.
Compounds:
- CO2 (MNXM13; chebi:16526), CO2, charge 0, SMILES O=C=O
- pentanal (MNXM730613; chebi:84069), C5H10O, charge 0, SMILES CCCCC=O
- H(+) (MNXM1; mnx:PROTON), H, charge 1, SMILES [H+]
- 2-oxohexanoate (MNXM3161; chebi:35177), C6H9O3, charge -1, SMILES CCCCC(=O)C(=O)[O-]
EC numbers: 4.1.1.1 (pyruvate decarboxylase); 4.1.1.7 (benzoylformate decarboxylase)

The same reaction in each source database:
- SABIO-RK 10925: 2-Oxohexanoate = CO2 + Pentanal
